MNXR148236: reaction in the MetaNetX namespace

Reaction: 2 H(+) (MNXM1) + tropate (MNXM2872) + Tropine (MNXM733340) = L-hyoscyamine (MNXM2759) + H2O (WATER)
Mass and charge balanced.
Compounds:
- H(+) (MNXM1; mnx:PROTON), H, charge 1, SMILES [H+]
- tropate (MNXM2872; chebi:17000), C9H9O3, charge -1, SMILES O=C([O-])C(CO)C1=CC=CC=C1
- Tropine (MNXM733340; keggC:C00729), C8H15NO, charge 0, SMILES CN1C2CCC1CC(O)C2
- L-hyoscyamine (MNXM2759; chebi:58164), C17H24NO3, charge 1, SMILES C[NH+]1[C@@H]2CC[C@H]1C[C@@H](OC(=O)[C@H](CO)C1=CC=CC=C1)C2
- H2O (WATER; mnx:WATER), H2O, charge 0, SMILES [H]O[H]

The same reaction in each source database:
- KEGG R03564: Tropate + Tropine <=> L-Hyoscyamine + H2O
